GAA1, Gaa1p (Saccharomyces cerevisiae S288c)

Lipid-related gene in the LIPID MAPS Proteome Database (LMP007173). Gene ID 850777. UniProt P39012.

Synonyms: END2
Alternate names: Gaa1p
Function: Component of the GPI transamidase complex. Required for a terminal step of GPI anchor attachment onto proteins. Affects endocytosis.
Pathway: Glycolipid biosynthesis; glycosylphosphatidylinositol- anchor biosynthesis.
Subcellular Location: Endoplasmic reticulum membrane; Multi-pass membrane protein.
Subunit: Forms a complex with CDC91, GPI17, GPI16 and GPI8. {ECO:0000269 PubMed:11598210}.
KEGG pathways: Glycosylphosphatidylinositol(GPI)-anchor biosynthesis; Metabolic pathways
GO process: attachment of GPI anchor to protein (IMP)
GO component: GPI-anchor transamidase complex (IDA)
Domains: Gaa1-like, GPI transamidase component; Glycosylphosphatidylinositol:protein transamidase complex, GAA1 component